Glycogen biosynthesis in Synechococcus sp. (strain CC9311)

Class: Glycan biosynthesis

Member: Glycogen synthase, gene glgA (sync_1529), UniProt Q0I9Y8, EC 2.4.1.21
  [(1->4)-alpha-D-glucosyl](n) + ADP-alpha-D-glucose = [(1->4)-alpha-D-glucosyl](n+1) + ADP + H(+) [RHEA:18189]
  Function: Synthesizes alpha-1,4-glucan chains using ADP-glucose.
  Evidence for the pathway: by sequence model
Member: 1,4-alpha-glucan branching enzyme GlgB, gene glgB (sync_1886), UniProt Q0I8Y2, EC 2.4.1.18
  Transfers a segment of a (1->4)-alpha-D-glucan chain to a primary hydroxy group in a similar glucan chain.
  Function: Catalyzes the formation of the alpha-1,6-glucosidic linkages in glycogen by scission of a 1,4-alpha-linked oligosaccharide from growing alpha-1,4-glucan chains and the subsequent attachment of the oligosaccharide to the alpha-1,6 position.
  Evidence for the pathway: by sequence model
